Organism: Homo sapiens
Location: Nucleus (Probable)
General function: Involved in zinc ion binding
Specific function: May be involved in transcriptional regulation

## Associated metabolites
Zinc

## Gene Ontology
Component: intracellular; cell part
Function: cation binding; nucleic acid binding; zinc ion binding; transition metal ion binding; binding; metal ion binding; ion binding

## References
PMID 14702039, PMID 15489334, PMID 11780052, PMID 16959974

Protein: Zinc finger protein 64 homolog, isoforms 3 and 4 (gene ZFP64, UniProt Q9NTW7, HMDBP10926, locus 20q13.2); also called Zfp-64, Zinc finger protein 338